Organism: Streptococcus pneumoniae
Source: iPTMnet
Note: the organism is that of the substrates

Substrates (phosphorylation sites) (1):
- vicK (cell wall metabolism sensor histidine kinase VicK): H218 (UniProt); PMID 20190050

Enzyme: walK
